thiosulfate reductase (cytochrome)
Rhea reaction RHEA:51932

Enzyme classification: EC 1.8.2.5, thiosulfate reductase (cytochrome)
Equation: 2 Fe(III)-[cytochrome c3] + hydrogen sulfide + sulfite = 2 Fe(II)-[cytochrome c3] + thiosulfate
Left side:
- 2 x Fe(III)-[cytochrome c3]: GENERIC:11576; reactive part Fe(3+) (CHEBI:29034)
- hydrogen sulfide [hydrosulfide]: CHEBI:29919; formula HS, charge -1; SMILES [SH-]
- sulfite: CHEBI:17359; formula O3S, charge -2; SMILES O=S([O-])[O-]
Right side:
- 2 x Fe(II)-[cytochrome c3]: GENERIC:11577; reactive part Fe(2+) (CHEBI:29033)
- thiosulfate [trioxidosulfanidosulfate(1−)]: CHEBI:33542; formula HO3S2, charge -1; SMILES O=S(=O)([O-])S
Reaction SMILES (left to right): [Fe+3].[Fe+3].[H][S-].O=S([O-])[O-]>>[Fe+2].[Fe+2].[H]SS(=O)(=O)[O-]
Status: approved, chemically balanced.
Cross-references: MetaCyc RXN-8339; KEGG R11606

Literature: PMID:242299, PMID:2993256, PMID:5784203, PMID:12889609, PMID:5573735
